Curated chemical-gene interactions, Comparative Toxicogenomics Database
Organism: Mus musculus

Effects on cell and tissue processes:
- the compound inhibits the reaction [VEGFA protein affects regulation of vascular permeability], in Blood Vessels (PMID 27044328)

Compound: Axitinib (MeSH D000077784)
